Curated chemical-gene interactions, Comparative Toxicogenomics Database
Organism: Homo sapiens

Interactions in context:
- the compound inhibits the reaction [APP gene mutant form results in increased chemical synthesis of Superoxides] (PMID 22886847)
- the compound inhibits the reaction [KRAS protein mutant form results in increased expression of CDKN1A protein] (PMID 33380422)
- [the compound co-treated with Hydrogen Peroxide] results in increased expression of MLH1 mRNA (PMID 29854080)

Effects on cell and tissue processes:
- the compound inhibits the reaction [Hydrogen Peroxide results in increased lipid oxidation], in Caco-2 Cells (PMID 29854080)
- the compound inhibits the reaction [[Hydrogen Peroxide results in increased lipid oxidation] which results in increased abundance of Malondialdehyde], in Caco-2 Cells (PMID 29854080)
- the compound inhibits the reaction [INS protein results in increased micronucleus organization], in HL-60 Cells (PMID 32305330)

Compound: 3-benzyl-7-(2-benzoxazolyl)thio-1,2,3-triazolo(4,5-d)pyrimidine (MeSH C511179)
